A drug

[Properties]
  Formula: C52H74N16O15S2. (C2H4O2)x

[Efficacy]
  Antidiuretic, Vasoconstrictor, Arginine vasopressin receptor agonist

[Targets]
  AVPR1
  AVPR2

[Pathways of the targets]
  Calcium signaling pathway (hsa04020)
  Neuroactive ligand-receptor interaction (hsa04080)
  Vascular smooth muscle contraction (hsa04270)
  Vasopressin-regulated water reabsorption (hsa04962)

[Interactions]
  DDI search

[Class]
  Cardiovascular agent
  DG01952  Vasopressin analog

This drug is Terlipressin acetate (JAN).
KEGG drug D08571
Also called: Heamopressin (TN); Terlivaz (TN)

[Classification]
  Anatomical Therapeutic Chemical (ATC) classification > H SYSTEMIC HORMONAL PREPARATIONS, EXCL. SEX HORMONES AND INSULINS > H01 PITUITARY AND HYPOTHALAMIC HORMONES AND ANALOGUES > H01B POSTERIOR PITUITARY LOBE HORMONES > H01BA Vasopressin and analogues > H01BA04 Terlipressin
  Drug groups > Cardiovascular agent > DG01952  Vasopressin analog > DG00498  Terlipressin
  Target-based classification of drugs > G Protein-coupled receptors > Rhodopsin family > Vasopressin > AVPR1
  Target-based classification of drugs > G Protein-coupled receptors > Rhodopsin family > Vasopressin > AVPR2
  New drug approvals in the USA [br08319.html] > New molecular entities and new therapeutic biological products
  New drug approvals in the USA, Europe and Japan [br08328.html] > Approval dates by FDA, EMA and PMDA

[Comment]
  Arg-vasopressin derivative
  Posterior pituitary hormone
  Improve kidney function with hepatorenal syndrome with rapid reduction in kidney function.
  ATC code: H01BA04
  Chemical structure group: DG00498
  Product (DG00498): D08571<US>

[Cross-references]
  CAS: 914453-96-6
  PubChem: 96025255
  LigandBox: D08571
